Organism: Haemophilus influenzae
Category: Metabolite Pathway / Drug Action

Description
Moxifloxacin is a fluoroquinolone antibiotic used to treat various bacterial infections. Moxifloxacin inhibits DNA gyrase (topoisomerase II) and topoisomerase IV. These proteins prevent supercoiling in bacterial DNA. The inhibition of DNA gyrase (topoisomerase II) and topoisomerase IV causes supercoiling of the bacterial DNA. This prevents DNA replication.

Genes in the diagram
parC, parE

Compounds and other labels in the diagram
Inhibition; Magnesium; Moxifloxacin

References
PMID 29126136, PMID 17016423, PMID 17910998, PMID 16857688, PMID 15004073

Pathway: Moxifloxacin Action Pathway (SMP0126927, PW128542)